Peptidoglycan recycling in Rhodopseudomonas palustris (strain ATCC BAA-98 / CGA009)

Class: Cell wall biogenesis

Member: Anhydro-N-acetylmuramic acid kinase, gene anmK (RPA2461), UniProt Q6N702, EC 2.7.1.170
  1,6-anhydro-N-acetyl-beta-muramate + ATP + H2O = N-acetyl-D-muramate 6-phosphate + ADP + H(+) [RHEA:24952]
  Evidence for the pathway: by sequence model
